Kinetic measurements of one enzymatic reaction
Bos taurus: dopamine beta-monooxygenase (EC 1.14.17.1), DBH (P15101). Source: Evidence that dioxygen and substrate activation are tightly coupled in dopamine beta-monooxygenase. Implications for the reactive oxygen species (PMID 12966104).
  - forward direction; tissue adrenal gland; concentration(Ascorbate) 0.01 M, concentration(O2) 0.000218 M, kcat/Km(Phenylethylamine) 1.04e+04 ± 600 M^-1 s^-1, concentration(Phenylethylamine) 5e-05 to 0.01 M

Reaction: O2 + L-Ascorbate + 2-Phenylethylamine <-> H2O + Phenylethanolamine + Dehydroascorbate (SABIO-RK)